MNXR121945: reaction in the MetaNetX namespace

Reaction: pyrazolidine + a reduced two electron carrier = propane-1,3-diamine + Acceptor
Not balanced or not checked.
Compounds:
- pyrazolidine (MNXM12819; chebi:33138), C3H8N2, charge 0, SMILES C1CNNC1
- a reduced two electron carrier (MNXM36; metacycM:Donor-H2), H4*, charge 0, SMILES [H][*]([H])([H])[H]
- propane-1,3-diamine (MNXM350; chebi:57484), C3H12N2, charge 2, SMILES [NH3+]CCC[NH3+]
- Acceptor (MNXM8975; keggC:C00028)

The same reaction in each source database:
- MetaCyc RXN-7443: propane-1,3-diamine + an oxidized electron carrier => pyrazolidine + a reduced two electron carrier + 2 H+
- ModelSEED rxn43398: 1,3-Propanediamine + Acceptor = 2 H+ + Donor-H2 + pyrazolidine
